Tigatuzumab Drug Metabolism (SMP0129688)

Organism: Homo sapiens
Category: Metabolic

Compounds and other labels in the diagram
Amino acids; Protein